# H4c2 (H4 clustered histone 2)

Organism: Mus musculus
Source: PhosphoSitePlus regulatory sites

Modified sites with a known effect (8):
- R3 dimethylation: _____SGrGKGGKGL | process: chromatin organization, altered; transcription, inhibited | PMID 17967893
- K5 acetylation: ___SGRGkGGKGLGK | process: transcription, induced | PMID 17344422
- K8 acetylation: SGRGKGGkGLGKGGA | function: protein degradation | process: cell cycle regulation; chromatin organization, altered; apoptosis, induced; transcription, induced; transcription, altered | PMID 17344422; 17530637; 17626110; 17823087; 20543957; 33087562
- K12 acetylation: KGGKGLGkGGAKRHR | process: cell cycle regulation; chromatin organization, altered; apoptosis, induced; transcription, induced; transcription, altered; transcription, inhibited | note: may be associated with gene expression | PMID 17344422; 17530637; 17626110; 17823087; 19641176; 19965984; 20448184; 20710121
- K16 acetylation: GLGKGGAkRHRKVLR | function: protein degradation | process: cell cycle regulation; chromatin organization, altered; apoptosis, induced; transcription, induced; transcription, altered | note: Arrested round spermatids containing PSMA8 are involved in acetyation-dependent degradation of histones during prophase I. | PMID 17344422; 17530637; 17823087; 20710121; 23394119; 23468428; 25519132; 31437213
- K20 trimethylation: GGAKRHRkVLRDNIQ | domain CENP-T_C | process: carcinogenesis, induced; chromatin organization, altered; transcription, induced; transcription, inhibited; transcription, altered | PMID 18728284; 19434510; 20543957; 26304540; 28951459
- K20 monomethylation: GGAKRHRkVLRDNIQ | domain CENP-T_C | process: cell cycle regulation; chromatin organization, altered; transcription, induced | PMID 19434510; 23428873; 23468428; 28746875
- K20 dimethylation: GGAKRHRkVLRDNIQ | domain CENP-T_C | process: chromatin organization, altered | note: regulation of senescence-related epigenetics modification | PMID 19434510

Protein type: DNA-binding
UniProt: P62806
